Type: protein
Organism: Homo sapiens

Targets:
[this protein] up-regulates Cell_adhesion (phenotype) (indirect). PMID 10368279
[this protein] up-regulates Fibrosis (phenotype) (indirect). PMID 29474926
[this protein] down-regulates Fibrinolysis (phenotype) (indirect). PMID 19387897, PMID 10368279
[this protein] down-regulates the activity of F12 by binding. PMID 26707513

Regulator: SERPINE1
Identifier: P05121
Protein name: Plasminogen activator inhibitor 1